YgfZ-Fe-S (SEED subsystem)

Functional roles, each with the reactions it catalyses.

L-aspartate oxidase (EC 1.4.3.16)
  H2O + O2 + L-Aspartate => NH3 + H2O2 + Oxaloacetate (rxn00262)
  O2 + L-Aspartate => H2O2 + Iminoaspartate (rxn00338)
Quinolinate synthetase (EC 4.1.99.-)
  Glycerone-phosphate + Iminoaspartate => 2 H2O + Phosphate + H+ + Quinolinate (rxn02988)
Quinolinate phosphoribosyltransferase [decarboxylating] (EC 2.4.2.19)
  CO2 + PPi + Nicotinate ribonucleotide <=> 2 H+ + PRPP + Quinolinate (rxn02402)
Fumarate hydratase class I, aerobic (EC 4.2.1.2)
  L-Malate <=> H2O + Fumarate (rxn00799)
Succinate dehydrogenase iron-sulfur protein (EC 1.3.99.1)
  Fumarate + FADH2 => FAD + Succinate (rxn00288)
  Fumarate + Menaquinol 8 => Succinate + Menaquinone 8 (rxn08527)
  Fumarate + 2-Demethylmenaquinol 8 <=> Succinate + 2-Demethylmenaquinone 8 (rxn08528)
  Succinate + Ubiquinone-8 => Fumarate + Ubiquinol-8 (rxn09272)
  FADH2 + Ubiquinone-8 => FAD + Ubiquinol-8 (rxn10126)
Aconitate hydratase (EC 4.2.1.3)
  Citrate <=> Isocitrate (rxn00973)
  Citrate <=> H2O + cis-Aconitate (rxn00974)
  Isocitrate <=> H2O + cis-Aconitate (rxn01388)
Aconitate hydratase 2 (EC 4.2.1.3)
  Citrate <=> Isocitrate (rxn00973)
  Citrate <=> H2O + cis-Aconitate (rxn00974)
  Isocitrate <=> H2O + cis-Aconitate (rxn01388)
Hydroxymethylpyrimidine phosphate synthase ThiC
  H2O + AIR <=> 0.5 O2 + Phosphate + H+ + Glycolaldehyde + Toxopyrimidine (rxn09997)

Class: Experimental Subsystems > Plant-Prokaryote DOE project